beta-D-Gal-(1->3)-beta-D-GalNAc-(1->4)-[alpha-Neu5Ac-(2->8)-alpha-Neu5Ac-(2->3)]-beta-D-Gal-(1->4)-beta-D-Glc-(1<->1')-Cer (Homo sapiens): relations recorded in Recon X
Pathway Commons derived these pairs by rule from the database's reactions. Any PMIDs belong to those reactions, and may not test the pair.

beta-D-Gal-(1->3)-beta-D-GalNAc-(1->4)-[alpha-Neu5Ac-(2->8)-alpha-Neu5Ac-(2->3)]-beta-D-Gal-(1->4)-beta-D-Glc-(1<->1')-Cer is produced from UDP-D-galactose(2-); beta-D-GalNAc-(1->4)-[alpha-Neu5Ac-(2->8)-alpha-Neu5Ac-(2->3)]-beta-D-Gal-(1->4)-beta-D-Glc-(1<->1')-Cer.
beta-D-Gal-(1->3)-beta-D-GalNAc-(1->4)-[alpha-Neu5Ac-(2->8)-alpha-Neu5Ac-(2->3)]-beta-D-Gal-(1->4)-beta-D-Glc-(1<->1')-Cer is used to produce alpha-Neu5Ac-(2->3)-beta-D-Gal-(1->3)-beta-D-GalNAc-(1->4)-[alpha-Neu5Ac-(2->8)-alpha-Neu5Ac-(2->3)]-beta-D-Gal-(1->4)-beta-D-Glc-(1<->1')-Cer [PMID 9266697]; cytidine 5'-monophosphate(2-) [PMID 9266697].
beta-D-Gal-(1->3)-beta-D-GalNAc-(1->4)-[alpha-Neu5Ac-(2->8)-alpha-Neu5Ac-(2->3)]-beta-D-Gal-(1->4)-beta-D-Glc-(1<->1')-Cer reacts with CMP-N-acetyl-beta-neuraminate(2-) [PMID 9266697].